# high affinity cAMP-specific 3',5'-cyclic phosphodiesterase 7
KEGG ortholog K18436
Symbol: PDE7
EC: 3.1.4.53

Reactions catalysed
3',5'-Cyclic AMP + H2O <=> AMP (R00191)

Pathways
Purine metabolism (map00230)
Metabolic pathways (map01100)
Morphine addiction (map05032)

Functional classification
Enzymes > 3. Hydrolases > 3.1  Acting on ester bonds > 3.1.4  Phosphoric-diester hydrolases > 3.1.4.53  3',5'-cyclic-AMP phosphodiesterase

Genes in model organisms
Homo sapiens (human): PDE7B, PDE7A
Mus musculus (house mouse): Pde7a, Pde7b
Rattus norvegicus (rat): Pde7b, Pde7a
Danio rerio (zebrafish): pde7a

Cross-references
GO: 0004115

References
Omori K and Kotera J. Overview of PDEs and their regulation. Circ Res 100:309-27 (2007) doi:10.1161/01.RES.0000256354.95791.f1
Han P et al. Alternative splicing of the high affinity cAMP-specific phosphodiesterase (PDE7A) mRNA in human skeletal muscle and heart. J Biol Chem 272:16152-7 (1997) PMID:9195912
